MNXR121142: reaction in the MetaNetX namespace

Reaction: alpha-D-galactose + H(+) + D-gluconate = melibionic acid + H2O
Mass and charge balanced.
Compounds:
- alpha-D-galactose (MNXM1364486; chebi:28061), C6H12O6, charge 0, SMILES OC[C@H]1O[C@H](O)[C@H](O)[C@@H](O)[C@H]1O
- H(+) (MNXM1; mnx:PROTON), H, charge 1, SMILES [H+]
- D-gluconate (MNXM341; chebi:18391), C6H11O7, charge -1, SMILES O=C([O-])[C@H](O)[C@@H](O)[C@H](O)[C@H](O)CO
- melibionic acid (MNXM61339; chebi:75299), C12H22O12, charge 0, SMILES O=C(O)[C@H](O)[C@@H](O)[C@H](O)[C@H](O)CO[C@H]1O[C@H](CO)[C@H](O)[C@H](O)[C@H]1O
- H2O (WATER; mnx:WATER), H2O, charge 0, SMILES [H]O[H]

The same reaction in each source database:
- MetaCyc RXN-17754: melibionate + H2O => alpha-D-galactopyranose + D-gluconate
- ModelSEED rxn44819: H2O + 6-O-alpha-D-galactopyranosyl-D-gluconic acid = GLCN + alpha-D-Galactose
